Reaction: L-proline [side 1] + Na(+) [side 1] = L-proline [side 2] + Na(+) [side 2]
Mass and charge balanced. Transport between compartments.

The same reaction in each source database:
- BiGG: L-Proline [mitochondrion] + Sodium [mitochondrion] = Sodium [cytosol] + L-Proline [cytosol]
- BiGG: Sodium [cytosol] + L-Proline [cytosol] = Sodium [extracellular] + L-Proline [extracellular]
- BiGG: Sodium [cytosol] + L-Proline [cytosol] = Sodium [periplasm] + L-Proline [periplasm]
- MetaCyc: Na+ [outside] + L-proline [outside] <=> Na+ [inside] + L-proline [inside]
- Rhea: L-proline(in) + Na(+)(in) = L-proline(out) + Na(+)(out)
- ModelSEED: L-Proline [outside] + Na+ [outside] = L-Proline [inside] + Na+ [inside]
- ModelSEED: L-Proline [inside] + Na+ [inside] = L-Proline [outside] + Na+ [outside]
- VMH: Sodium [extracellular] + L-proline [extracellular] => Sodium [cytosol] + L-proline [cytosol]
- VMH: Sodium [periplasm] + L-proline [periplasm] => Sodium [cytosol] + L-proline [cytosol]

Names: Proline/Na+ symporter, mitochondrial; Na+/Proline-L symporter; Na+/Proline-L symporter (periplasm); L-proline:Na+ symport; Na+:proline symport; PROt4; Proline/Na+ symporter; TRANS-RXN-118.cp; prolinetransporter; R_PRONA1tm

Source identifiers: BiGG PRONA1tm, BiGG PROt4, BiGG PROt4pp, MetaCyc TRANS-RXN-118, Rhea 28967, ModelSEED rxn05221, ModelSEED rxn09192, ModelSEED rxn34526, VMH PROt4, VMH PROt4pp, VMH PROt4r, VMH PROt4rpp
MetaNetX MNXR103197
